Relations of Homo sapiens PLPP3 in Recon X, through Pathway Commons
Pathway Commons derived these pairs by rule from the database's reactions. Any PMIDs belong to those reactions, and may not test the pair.

PLPP3 catalyses a step that follows the step catalysed by AGPAT1; AGPAT2; AGPAT4; AGPAT5; FLAD1 [PMID 14977409, 16643857, 17049878, 17466261]; GPAT4; PLD2 [PMID 3135804, 9395408, 9582313, 11182251].
PLPP3 catalyses a step that precedes the step catalysed by CEPT1 [PMID 10191259]; CHPT1; DEGS1 [PMID 9188692, 14977409, 17466261]; DGAT1 [PMID 11481335]; DGAT2 [PMID 11481335]; ENPP1 [PMID 1315502, 14977409, 17466261]; LPL [PMID 1969408]; PRODH2 [PMID 10192398, 14977409, 17466261]; PTGS1 [PMID 11641243, 12244105]; PTGS2 [PMID 11641243, 12244105]; SELENOI [PMID 17132865].
PLPP3 controls consumption of 1-Lyso-2-arachidonoyl-phosphatidate [PMID 11641243]; 2-arachidonoylglycerol [PMID 11641243]; phosphatidate(2-).
PLPP3 controls production of 1-Lyso-2-arachidonoyl-phosphatidate [PMID 11641243]; 2-arachidonoylglycerol [PMID 11641243]; diglyceride.
PLPP3 controls transport of the chemical FAD [PMID 14977409, 17466261].